DDB2: innate immunity interactions
Curated in InnateDB. Organism: Homo sapiens.

CUL4A physically associates with DDA2 (physical association). anti tag coimmunoprecipitation, epithelial cell, embryonic kidney cell line, PMID 21145461
GRK5 physically associates with DDB1-DDB2-CUL4 complex (physical association). anti tag coimmunoprecipitation, epithelial cell, breast adenocarcinoma cell line, PMID 22952844
GRK5 physically associates with DDB1-DDB2-CUL4-RBX1 complex (physical association). anti tag coimmunoprecipitation, epithelial cell, embryonic kidney cell line, PMID 22952844